Pathway: protoheme biosynthesis
Organism: Burkholderia mallei (strain SAVP1)

Class: Porphyrin-containing compound metabolism

Sub-pathway: protoheme from protoporphyrin-IX
Step 1 of 1: Ferrochelatase, gene hemH (BMASAVP1_A0495), UniProt A1V0U1, EC 4.98.1.1
  heme b + 2 H(+) = protoporphyrin IX + Fe(2+) [RHEA:22584]
  Location: Cytoplasm
  Function: Catalyzes the ferrous insertion into protoporphyrin IX.
  Evidence for the pathway: by sequence model
